Pathway: 1,4-dihydroxy-2-naphthoate biosynthesis
Organism: Bacillus cereus (strain AH187)

Class: Quinol/quinone metabolism

Sub-pathway: 1,4-dihydroxy-2-naphthoate from chorismate
Step 5 of 7: 2-succinylbenzoate--CoA ligase, gene menE (BCAH187_A4993), UniProt B7HTW3, EC 6.2.1.26
  2-succinylbenzoate + ATP + CoA = 2-succinylbenzoyl-CoA + AMP + diphosphate [RHEA:17009]
  Evidence for the pathway: by sequence model
